Pathway: D-ribose degradation
Organism: Escherichia coli O17:K52:H18 (strain UMN026 / ExPEC)

Class: Carbohydrate metabolism

Sub-pathway: D-ribose 5-phosphate from beta-D-ribopyranose
Step 1 of 2: D-ribose pyranase, gene rbsD (ECUMN_4278), UniProt B7NF64, EC 5.4.99.62
  beta-D-ribopyranose = beta-D-ribofuranose [RHEA:25432]
  Location: Cytoplasm
  Function: Catalyzes the interconversion of beta-pyran and beta-furan forms of D-ribose.
  Evidence for the pathway: by sequence model
